The Tysrosinase (TYR) Family (TC 9.B.423)

Transporter Classification Database family. Class 9: Incompletely Characterized Transport Systems; subclass 9.B: Putative transport proteins.

The Tysrosinase (TYR) Family

Tyrosinase (TYR) is a copper-containing monooxygenase central to the function of melanocytes. Alterations in its expression or activity contribute to variations in skin, hair and eye color, and underlie a variety of pathogenic pigmentary phenotypes, including several forms of oculocutaneous albinism (OCA). Many of these phenotypes are linked to missense mutations causing single nucleotide variants and polymorphisms (SNVs) in TYR. Two TYR homologues, TYRP1 and TYRP2, modulate TYR activity and stabilize the TYR protein. Lavinda et al. 2021 docked a 3D model of TYR to the crystal structure of TYRP1 and to a 3D model of TYRP2. The resulting TYR-TYRP1 heterodimer was complementary in structure and energy with the TYR-TYRP2 heterodimer, with TYRP1 and TYRP2 docking to different adjacent surfaces on TYR that apposed a third realistic protein interface between TYRP1-TYRP2. The 3D models are compatible with a heterotrimeric TYR-TYRP1-TYRP2 complex which positioned the C-terminus of each folded enzymatic domain in an ideal position to allow their C-terminal transmembrane helices to form a putative membrane embedded three-helix bundle. Pathogenic TYR mutations causing OCA1A (TC# 2.A.45.2.1), which also destabilizes TYR biochemically, cluster on an unoccupied protein interface at the periphery of the heterotrimeric complex, suggesting that this may be a docking site for OCA2, an anion channel. Pathogenic OCA2 mutations result in similar phenotypes to those produced by OCA1A TYR mutations (Lavinda et al. 2021).

5,6-dihydroxyindole-2-carboxylic acid oxidase, TYRP1 (CAS2, TYRP), of 537 aas plays a role in efficient melanogenesis by promoting tyrosinase targeting to melanosomes (Nakamura and Fukuda 2024) (see 9.B.423.1.2).